ENAH (enabled homolog (Drosophila))
Signalling relations curated in SPIKE. Organism: Homo sapiens.

Upstream: ABL1 regulates (effect not stated) ENAH by phosphorylation [ 0, PMID 12672821] [Colicelli 2010, PMID 20841568]
Upstream: ATM regulates (effect not stated) ENAH by phosphorylation [Matsuoka 2007, PMID 17525332]
Interacts with: ROBO2 (IP) [PMID 16713569]; ZYX (IP) [PMID 16713569]; TES (IP) [PMID 16189514]; ABI1 (Y2H) [PMID 12672821]; FYB1 [PMID 10747096]; FAT1 [PMID 16979624]; FBLN2 (IP) [PMID 16713569]